MNXR155362: Creatinine iminohydrolase

Reaction: N Methylhydantoin (MNXM1093397) + NH4(+) (MNXM729302) = creatinine (MNXM728946) + H2O (WATER)
Not balanced or not checked.
Compounds:
- N Methylhydantoin (MNXM1093397; biggM:mthd)
- NH4(+) (MNXM729302; chebi:28938), H4N, charge 1, SMILES [H][N+]([H])([H])[H]
- creatinine (MNXM728946; chebi:16737), C4H7N3O, charge 0, SMILES CN1CC(=O)NC1=N
- H2O (WATER; mnx:WATER), H2O, charge 0, SMILES [H]O[H]

The same reaction in each source database:
- BiGG CRTNIH (Creatinine iminohydrolase): Ammonium + N Methylhydantoin = H+ + H2O H2O + Creatinine
